# dihydroneopterin triphosphate aldolase (PTPS-III) / 6-pyruvoyltetrahydropterin synthase
KEGG ortholog K22101
Symbol: PTPS
EC: 4.1.2.60, 4.2.3.12

Reactions catalysed
* 7,8-Dihydroneopterin 3'-triphosphate <=> 6-Pyruvoyltetrahydropterin + Triphosphate (R04286)
* 7,8-Dihydroneopterin 3'-triphosphate <=> 6-(Hydroxymethyl)-7,8-dihydropterin + Glycolaldehyde triphosphate (R11719)

Pathways
* Folate biosynthesis (map00790)
* Metabolic pathways (map01100)
* Biosynthesis of cofactors (map01240)

Modules
* Tetrahydrofolate biosynthesis, mediated by PTPS, GTP => THF (M00841)

Functional classification
* Enzymes > 4. Lyases > 4.1  Carbon-carbon lyases > 4.1.2  Aldehyde-lyases > 4.1.2.60  dihydroneopterin triphosphate aldolase
* Enzymes > 4. Lyases > 4.2  Carbon-oxygen lyases > 4.2.3  Acting on phosphates > 4.2.3.12  6-pyruvoyltetrahydropterin synthase

References
* Dittrich S et al. An atypical orthologue of 6-pyruvoyltetrahydropterin synthase can provide the missing link in the folate biosynthesis pathway of malaria parasites. Mol Microbiol 67:609-18 (2008) doi:10.1111/j.1365-2958.2007.06073.x
